enviPath rule Carbamate + Carbamyl > Amine + Amine + Carbonate: [H:9][#7:1](-[#6,#16:2])-[#6:3](=[O:7])-[#8:4]!@-[#6,#7:8]>>[H:9][#7:1]([H])-[#6,#16:2].[#8-]-[#6;a:3](=[O:7])-[#8:4]!@-[#6,#7:8]

[H:9][#7:1](-[#6,#16:2])-[#6:3](=[O:7])-[#8:4]!@-[#6,#7:8]
[H:9][#7:1]([H])-[#6,#16:2].[#8-]-[#6;a:3](=[O:7])-[#8:4]!@-[#6,#7:8]